# GRIA3 mutation
KEGG variant 2892v1, Homo sapiens
Type: Loss of function
Gene: GRIA3  glutamate receptor 3 isoform 2 precursor

[Variations]
- mutations; OmimVar: 305915

[Networks]
- Neuroactive ligand signaling (nt06544)

[Diseases]
- X-linked syndromic intellectual developmental disorder (H00658)

[References]
- Wu Y et al. Mutations in ionotropic AMPA receptor 3 alter channel properties and are associated with moderate cognitive impairment in humans. Proc Natl Acad Sci U S A 104:18163-8 (2007) doi:10.1073/pnas.0708699104
